# lipoyl synthase
KEGG ortholog K24689
Symbol: lipS2

Reactions catalysed
* [Glycine cleavage system H]-N6-octanoyl-L-lysine <=> Dihydrolipoylprotein (R12691)

Pathways
* Lipoic acid metabolism (map00785)
* Metabolic pathways (map01100)

Cross-references
* COG: COG2516

References
* Jin JQ et al. A Structurally Novel Lipoyl Synthase in the Hyperthermophilic Archaeon Thermococcus kodakarensis. Appl Environ Microbiol 86:e01359-20 (2020) PMID:32978128
